Caption: . Epidermal growth factor receptor signal transduction pathway. * Common sites of mutation in colorectal cancer.
Paper: KRAS status and clinical outcome in metastatic colorectal cancer patients treated with first-line FOLFOX chemotherapy. Neelesh Sharma, et al. J Gastrointest Oncol. 2010 Dec;1(2):90-96. PMC3397582, F1
Pathway figure: KRAS status and clinical outcome in metastatic colorectal cancer patients treated with first-line FOLFOX chemotherapy
